Regulated entity: TSHZ3
Type: protein
Organism: Homo sapiens
Identifier: Q63HK5
Protein name: Teashirt homolog 3

Curated causal relations that act on it:
APBB1 (Amyloid beta precursor protein binding family B member 1) up-regulates the activity of TSHZ3 by relocalization.
  Evidence (PMID 19343227; Homo sapiens, neuron): We carried out yeast two-hybrid studies with a PTB domain of FE65, focusing on those genes that might be involved in nuclear signaling, and identified and validated Teashirt proteins as FE65 interacting proteins in neurons. Using reporter systems, we observed that FE65 could simultaneously recruit SET, a component of the inhibitor of acetyl transferase, and Teashirt, which in turn recruited histone deacetylases, to produce a powerful gene-silencing complex.